# TC-SUPERFAMILIES: (Transporter Classification Database) (part 1 of 2)

AAA-ATPase Superfamily
These ATPase are found as coomponents of several protein secretion systems as well as synaptosomal fusion systems. All of these systems are multi-component systems where the ATPases play energizing roles. See Miller JM, Enemark EJ., Fundamental Characteristics of AAA+ Protein Family Structure and Function. Archaea. 2016 PMID: 27703410.
1.F.1 - The Synaptosomal Vesicle Fusion Pore (SVF-Pore) Family
3.A.16 - The Endoplasmic Reticular Retrotranslocon (ER-RT) Family
3.A.20 - The Peroxisomal Protein Importer (PPI) Family
3.A.24 - The Type VII or ESX Protein Secretion System (T7SS) Family
3.A.25 - The Symbiont-specific ERAD-like Machinery (SELMA) Family
3.A.29 - The Mitochondrial Inner Membrane i-AAA Protease Complex (MIMP) Familly
ABC1, ABC2, ABC3 Superfamilies
as well as the ECF sub-superfamily are all included within the functional ABC superfamily, TC#3.A.1. Their descriptions and constituent families are presented in paragraphs 3 and 4 of the superfamily description under TC#3.A.1. The ABC2 uptake Superfamily includes proteins in TC families 2.A.87 (P-RFT) and 2.A.88 (VUT or ECF).
For efflux systems see: (Wang, B., M. Dukarevich, E.I. Sun, M.R. Yen, and M.H. Saier, Jr. (2009). Membrane porters of ATP-binding cassette transport systems are polyphyletic. J. Membr. Biol. 231: 1-10.) for more details.
For uptake systems see: (Zheng, W.H., A. Västermark, M.A. Shlykov, V. Reddy, E.I. Sun, and M.H. Saier, Jr. (2013). Evolutionary relationships of ATP-Binding Cassette (ABC) uptake porters. BMC Microbiol 13: 98.) for more details.
Adenylate/Guanylate Cyclase (A/GC) Family
These enzymes catalyzed the synthesis of cAMP or cGMP from ATP or GTP, respectively.
8.A.59 - The SLC and TCST-Associated Component (STAC-A) Family
8.A.85 - The Guanylate Cyclase (GC) Family
9.B.33 - The Sensor Histidine Kinase (SHK) Family
Aerolysin Superfamily
Chen, J.S., V. Reddy, J.H. Chen, M.A. Shlykov, W.H. Zheng, J. Cho, M.R. Yen, and M.H. Saier, Jr. (2011). Phylogenetic characterization of transport protein superfamilies: superiority of SuperfamilyTree programs over those based on multiple alignments. J. Mol. Microbiol. Biotechnol. 21: 83-96.
1.C.3 - The α-Hemolysin Channel-forming Toxin (αHL) Family
1.C.4 - The Aerolysin Channel-forming Toxin (Aerolysin) Family
1.C.5 - The Channel-forming ε-toxin (ε-toxin) Family
1.C.13 - The Channel-forming Leukocidin Cytotoxin (Ctx) Family
1.C.14 - The Cytohemolysin (CHL) Family
1.C.43 - The Earthworm Lysenin Toxin (Lysenin) Family
1.C.74 - The Snake Cytotoxin (SCT) Family
1.C.78 - The Crystal Protein (Cry) Family
8.B.23 - The Mambalgin (Mambalgin) Family
Ankyrin Repeat Domain-containing (Ank) Family, found in at least some proteins in the following TC families
The Ankyrin Repeat Domain-containing (Ank) Family is a domain found in at least some proteins in the following TC families:
1.I.1 - The Eukaryotic Nuclear Pore Complex (E-NPC) Family
1.C.63 - The α-Latrotoxin (Latrotoxin) Family
1.A.105 - The Mixed Lineage Kinase Domain-like (MLKL) Family
1.C.104 - The Heterokaryon Incompatibility Prion/Amyloid Protein (HET-s) Family
3.A.5 - The General Secretory Pathway (Sec) Family
3.A.23 - The Type VI Symbiosis/Virulence Secretory System (T6SS) Family
8.A.23 - The Basigin (Basigin) Family
8.A.28 - The Ankyrin (Ankyrin) Family
8.A.35 - The Mycobacterial Membrane Protein Small (MmpS) Family
9.A.43 - The Cadmium Tolerance Efflux Pump (CTEP) Family
9.B.87 - The Selenoprotein P Receptor (SelP-Receptor) Family
Anoctamin
The Anoctamin superfamily is found under TC# 1.A.17 and contains 7 families. See PLoS One, 2018: e0192851. doi: 10.1371/journal.pone.0192851. eCollection 2018. Bioinformatic characterization of the Anoctamin Superfamily of Ca2+-activated ion channels and lipid scramblases. Medrano-Soto A, Moreno-Hagelsieb G, McLaughlin D, Ye ZS, Hendargo KJ, Saier MH Jr.
APC Superfamily
The APC superfamily consists of numerous families of porters that transport amino acids and their dereivatives. See: Chang A.B., Lin R., Studley W.K., Tran C.V., Saier M.H. Jr. 2004. Phylogeny as a Guide to Structure and Function of Membrane Transport Proteins. Mol Membr Biol. 21(3):171-81.
Wong, F.H., J.S. Chen, V. Reddy, J.L. Day, M.A. Shlykov, S.T. Wakabayashi, and M.H. Saier, Jr. (2012). The amino acid-polyamine-organocation superfamily. J. Mol. Microbiol. Biotechnol. 22: 105-113. These proteins have two 5 TMS repeats except for NCS2, AE and SulP which have two 7 TMS repeats. See: Vastermark A, Wollwage S, Houle ME, Rio R and Saier MH Jr. (2014). Expansion of the APC superfamily of secondary carriers, Proteins. 82:2797-2811. PMID: 25043943. and Västermark Å and Saier MH Jr. (2014) Evolutionary relationship between 5+5 and 7+7 inverted repeat folds within the amino acid-polyamine-organocation superfamily. Proteins. 82:336-46. PMID: 24038584.
2.A.3 - The Amino Acid-Polyamine-Organocation (APC) Family
2.A.15 - The Betaine/Carnitine/Choline Transporter (BCCT) Family
2.A.18 - The Amino Acid/Auxin Permease (AAAP) Family
2.A.21 - The Solute:Sodium Symporter (SSS) Family
2.A.22 - The Neurotransmitter:Sodium Symporter (NSS) Family
2.A.25 - The Alanine or Glycine:Cation Symporter (AGCS) Family
2.A.26 - The Branched Chain Amino Acid:Cation Symporter (LIVCS) Family
2.A.30 - The Cation-Chloride Cotransporter (CCC) Family
2.A.31 - The Anion Exchanger (AE) Family
2.A.39 - The Nucleobase:Cation Symporter-1 (NCS1) Family
2.A.40 - The Nucleobase/Ascorbate Transporter (NAT) or Nucleobase:Cation Symporter-2 (NCS2) Family
2.A.42 - The Hydroxy/Aromatic Amino Acid Permease (HAAAP) Family
2.A.46 - The Benzoate:H+ Symporter (BenE) Family
2.A.53 - The Sulfate Permease (SulP) Family
2.A.55 - The Metal Ion (Mn2+-iron) Transporter (Nramp) Family
2.A.72 - The K+ Uptake Permease (KUP) Family
2.A.114 - The Putative Peptide Transporter Carbon Starvation CstA (CstA) Family
2.A.120 - The Putative Amino Acid Permease (PAAP) Family
ArsA ATPase (ArsA) Superfamily
Includes ATPases in the following TC families: 2.A.59 (2.A.59.1.5 and 2.A.59.1.6 only), 3.A.4, 3.A.19 and 3.A.21. Castillo, R. and M.H. Saier. (2010). Functional Promiscuity of Homologues of the Bacterial ArsA ATPases. Int J Microbiol 2010: 187373.
3.A.4 - The Arsenite-Antimonite (ArsAB) Efflux Family
Bacterial Bacteriocin (BB) Superfamily
Hassan, M., M. Kjos, I.F. Nes, D.B. Diep, and F. Lotfipour. (2012). Natural antimicrobial peptides from bacteria: characteristics and potential applications to fight against antibiotic resistance. J Appl Microbiol 113: 723-736.
Nishie, M., J. Nagao, and K. Sonomoto. (2012). Antibacterial peptides (bacteriocins): an overview of their diverse characteristics and applications. Biocontrol Sci 17: 1-16. Ciumac D, Gong H, Hu X, Lu JR (2018). Membrane targeting cationic antimicrobial peptides. J Colloid Interface Sci 537: 163-185.
1.C.22 - The Lactococcin A (Lactococcin A) Family
1.C.24 - The Pediocin (Pediocin) Family
1.C.26 - The Lactacin X (Lactacin X) Family
1.C.27 - The Divergicin A (Divergicin A) Family
1.C.29 - The Plantaricin EF (Plantaricin EF) Family
1.C.30 - The Plantaricin JK (Plantaricin JK) Family
1.C.31 - The Channel-forming Colicin V (Colicin V) Family
1.C.53 - The Lactocyclicin Q (Lactocyclicin Q) Family
1.C.102 - The Cerein (Cerein) Family
BART Superfamily
Mansour, N.M., Sawhney, M., Tamang, D.G., Vogl, C., Saier, M.H. Jr. 2007. The bile/arsenite/riboflavin transporter (BART) superfamily. FEBS Journal 274(3):612-29.
Chen, J.S., V. Reddy, J.H. Chen, M.A. Shlykov, W.H. Zheng, J. Cho, M.R. Yen, and M.H. Saier, Jr. (2011). Phylogenetic characterization of transport protein superfamilies: superiority of SuperfamilyTree programs over those based on multiple alignments. J. Mol. Microbiol. Biotechnol. 21: 83-96.
2.A.10 - The 2-Keto-3-Deoxygluconate Transporter (KdgT) Family
2.A.28 - The Bile Acid:Na+ Symporter (BASS) Family
2.A.59 - The Arsenical Resistance-3 (ACR3) Family
2.A.69 - The Auxin Efflux Carrier (AEC) Family
2.A.87 - The Prokaryotic Riboflavin Transporter (P-RFT) Family
9.B.34 - The Kinase/Phosphatase/Cyclic-GMP Synthase/Cyclic di-GMP Hydrolase (KPSH) Family
Bcl-2
The Bcl-2 Superfamily includes two families in TCDB, the Bcl-2 family (TC# 1.A.21), consisting of homologues, some of which form transmembrane pores, and the Bim Family (8.A.69), members of which influence apoptosis, either positively or negatively, and interact with TOM complex proteins (TC# 3.A.8).
1.A.21 - The Bcl-2 (Bcl-2) Family
8.A.69 - The Pro-apoptotic Bcl-2-Family Protein Bim (Bim) Family
CAAX Superfamily
The CAAX Superfamily has been described: PMID: 21570408, Members of this family include proteases in families 1.A.54, 3.A.11 and 3.A.15.
9.B.1 - The Integral Membrane CAAX Protease (CAAX Protease) Family
9.B.2 - The Integral Membrane CAAX Protease-2 (CAAX Protease2) Family
9.B.217 - The Transmembrane PrsW Protease (PrsW) Family
9.B.218 - The DUF2324 Family of Putative Integral Membrane Metaloproteases (IMMP) Family
9.B.220 - The CAAX Protease Self-Immunity (CAAX-PSI) Family
9.B.252 - The Uncharacterized Protein from Unculturable Bacteria-6 (UPUB6) Family
Calmodulin/Calcineurin/KChIP Superfamily
This superfamily includes Calcium binding domains and proteins of about 220 aas. Many proteins in the Phox family (5.B.1) have N-terminal domains of about 220 aas that are homologous to the members of the calmodulin family (TC# 8.A.82). Other proteins bearing this domain include Mitochondrial Carriers (TC# 2.A.29.23.1, 8 and 9) and the Programmed Cell Death 8 protein (O75340; TC# 3.A.5.9.1).
5.B.1 - The Phagocyte (gp91phox) NADPH Oxidase Family
8.A.82 - The Calmodulin Calcium Binding Protein (Calmodulin) Family
Cation Diffusion Facilitator (CDF) Superfamily
Paulsen, I.T. and M.H. Saier, Jr. (1997). A novel family of ubiquitous heavy metal ion transport proteins. J. Membr. Biol. 156: 99-103.
Matias, M.G., K.M. Gomolplitinant, D.G. Tamang, and M.H. Saier, Jr. (2010). Animal Ca2+ release-activated Ca2+ (CRAC) channels appear to be homologous to and derived from the ubiquitous cation diffusion facilitators. BMC Res Notes 3: 158.
1.A.52 - The Ca2+ Release-activated Ca2+ (CRAC) Channel (CRAC-C) Family
2.A.4 - The Cation Diffusion Facilitator (CDF) Family
2.A.19 - The Ca2+:Cation Antiporter (CaCA) Family
2.A.103 - The Bacterial Murein Precursor Exporter (MPE) Family
Cecropin Superfamily
Tamang, D.G. and M.H. Saier, Jr. (2006). The cecropin superfamily of toxic peptides. J. Mol. Microbiol. Biotechnol. 11: 94-103.
1.C.17 - The Cecropin (Cecropin) Family
1.C.18 - The Melittin (Melittin) Family
1.C.32 - The Amphipathic Peptide Mastoparan (Mastoparan) Family
1.C.51 - The Pilosulin (Pilosulin) Family
1.C.52 - The Dermaseptin (Dermaseptin) Family
1.C.62 - The Pseudopleuronectes americanus (flounder) Pleurocidin (Pleurocidin) Family
1.C.76 - The Pore-forming Maculatin Peptide (Maculatin) Family
1.C.124 - The Antimicrobial Pore-forming Pandinin (Pin) Family
Circular Bacterial Bacteriocin (CBB) Superfamily
*1.C.53 is also shared with the BB Superfamily (see BB Superfamily list). Maqueda, M., M. Sánchez-Hidalgo, M. Fernández, M. Montalbán-López, E. Valdivia, and M. Martínez-Bueno. (2008). Genetic features of circular bacteriocins produced by Gram-positive bacteria. FEMS Microbiol. Rev. 32: 2-22.
1.C.28 - The Bacteriocin AS-48 Cyclic Polypeptide (Bacteriocin AS-48) Family
1.C.83 - The Gassericin (Gassericin) Family
1.C.84 - The Subtilosin (Subtilosin) Family
1.C.90 - The Carnocyclin A (Carnocyclin) Family
CNNM/HlyC Superfamily
The CNNM and HlyC families share a homologous domain which consists of the entirely of the HlyC proteins and the hydrophilic parts of the Cyclin M (CNNM) Family proteins. The transmembrane domain is only present in the CNNM family. The CNNM family proteins may be active transporters, but they are currently listed under Class 1.A. This homologous domain ais also found in some members of the CLC Family (2.A.49), the TerC Family (TC# 2.A.109) and the Peptidase M50 Family (9.B.149).
1.A.112 - The Cyclin M Mg2+ Exporter (CNNM) Family
1.C.126 - The HlyC HlyC) Family of Haemolysins
Conotoxin Superfamily
Conotoxin precursors are numerous and divergent in sequence, but they usually have 60 - 120 aas with an N-terminal TMS. They are processed to the active toxin that targets a variety of channels and receptors (SD Robinson and RS Norton, Mar. Drugs 2014, 12, 6058-6101. This Superfamily may be related to the Defensin and Huwentoxin Superfamilies.
8.B.10 - The Psalmotoxin-1 (PcTx1) Family
8.B.20 - The Australian Scorpion Toxin (Liotoxin) Family
8.B.22 - The P-Conotoxin Cystine Knot (P-CCK) Family
8.B.28 - The Mu-Conotoxin (Mu-Conotoxin) Family
8.B.32 - The Nicotinic AcetylCholine Receptor-targeting Alpha-Conotoxin (A-Conotoxin) Family
8.B.34 - The Sigma-Conotoxin (Sigma-Conotoxin) Family
8.B.36 - The Contulakin Lt (Contulakin Lt) Family
8.B.40 - The Conotoxin Con-ikot-ikot/Conopressin/Conophysin/Conodipine (CCCC) Family
Copper Resistance Superfamily
9.A.55 - The TMEM205 (TMEM205) Family
9.B.62 - The Copper Resistance (CopD) Family
CPA Superfamily
Chang A.B., Lin R., Studley W.K., Tran C.V., Saier M.H. Jr. 2004. Phylogeny as a Guide to Structure and Function of Membrane Transport Proteins. Mol Membr Biol. 21(3):171-81.
Chen, J.S., V. Reddy, J.H. Chen, M.A. Shlykov, W.H. Zheng, J. Cho, M.R. Yen, and M.H. Saier, Jr. (2011). Phylogenetic characterization of transport protein superfamilies: superiority of SuperfamilyTree programs over those based on multiple alignments. J. Mol. Microbiol. Biotechnol. 21: 83-96.
2.A.27 - The Glutamate:Na+ Symporter (ESS) Family
2.A.36 - The Monovalent Cation:Proton Antiporter-1 (CPA1) Family
2.A.37 - The Monovalent Cation:Proton Antiporter-2 (CPA2) Family
2.A.70 - The Malonate:Na+ Symporter (MSS) Family
2.A.81 - The Aspartate:Alanine Exchanger (AAEx) Family
2.A.98 - The Putative Sulfate Exporter (PSE) Family
3.B.1 - The Na+-transporting Carboxylic Acid Decarboxylase (NaT-DC) Family
Cytochrome b561 (Cytb561) superfamily
The cytochrome b561 domain appears to be present in at least two family and therefore comprises a superfamily.
5.B.2 - The Eukaryotic Cytochrome b561 (Cytb561) Family
9.B.57 - The Conidiation and Conidial Germination Protein (CCGP) Family
Defensin Superfamily
Chen, J.S., V. Reddy, J.H. Chen, M.A. Shlykov, W.H. Zheng, J. Cho, M.R. Yen, and M.H. Saier, Jr. (2011). Phylogenetic characterization of transport protein superfamilies: superiority of SuperfamilyTree programs over those based on multiple alignments. J. Mol. Microbiol. Biotechnol. 21: 83-96. The Defensin SF may be distantly related to the Huwentoxin SF.
1.C.19 - The Defensin (Defensin) Family
1.C.45 - The Plant Defensin (Plant Defensin) Family
1.C.47 - The Insect/Fungal Defensin (Insect/Fungal Defensin) Family
1.C.85 - The Pore-Forming β-Defensin (β-Defensin) Family
8.B.1 - The Long (4C-C) Scorpion Toxin (L-ST) Superfamily
8.B.2 - The Short Scorpion Toxin (S-ST) Superfamily
8.B.7 - The Cl- Channel Peptide Inhibitor (GaTx1) Family
8.B.8 - The α-KTx15 scorpion toxin (α-KTx15) Family
Drug/Metabolite Transporter (DMT) Superfamily
2.A.7 (32 families)
Jack, D.L., N.M. Yang, and M.H. Saier, Jr. (2001). The drug/metabolite transporter superfamily. Eur J Biochem 268: 3620-3639.
Yen, M.R., J.S. Chen, J.L. Marquez, E.I. Sun, and M.H. Saier. (2010). Multidrug resistance: phylogenetic characterization of superfamilies of secondary carriers that include drug exporters. Methods Mol Biol 637: 47-64.
2.A.7 - The Drug/Metabolite Transporter (DMT) Superfamily
ENaC/P2X Superfamily
1.A.6 (ENaC) and 1.A.7 (P2X receptor) have similar 3-d structures and are likely to be homologous (Kawate et al, 2009; Gonzales et al, 2009)
Le, T. and M.H. Saier, Jr. (1997). Phylogenetic characterization of the epithelial Na+ channel (ENaC) family. Mol. Membr. Biol. 13: 149-157.
Gonzales, E.B., T. Kawate, and E. Gouaux. (2009). Pore architecture and ion sites in acid-sensing ion channels and P2X receptors. Nature 460: 599-604.
Kawate, T., J.C. Michel, W.T. Birdsong, and E. Gouaux. (2009). Crystal structure of the ATP-gated P2X(4) ion channel in the closed state. Nature 460: 592-598.
1.A.6 - The Epithelial Na+ Channel (ENaC) Family
1.A.7 - The ATP-gated P2X Receptor Cation Channel (P2X Receptor) Family
Endomembrane Protein-Translocon (EMPT) Superfamily
Bolte, K., N. Gruenheit, G. Felsner, M.S. Sommer, U.G. Maier, and F. Hempel. (2011). Making new out of old: recycling and modification of an ancient protein translocation system during eukaryotic evolution. Mechanistic comparison and phylogenetic analysis of ERAD, SELMA and the peroxisomal importomer. Bioessays 33: 368-376.
Glycosyl Transferase/Transporter (GTT) Superfamily
Glycosyl transferases can be integral membrane proteins with numerous TMSs that in some cases have been shown to transport the growing polysaccharide chain as it is being elongated in a group translocation process.
4.D.1 - The Putative Vectorial Glycosyl Polymerization (VGP) Family
4.D.3 - The Glycan Glucosyl Transferase (OpgH) Family
GTP-Binding Protein/GTPase Superfamily
The GTP-Binding Protein/GTPase Superfamily includes proteins from many multi-component transport systems, many of them involved in protein translocation. They include families 3.A.18, 3.A.30, 8.A.92, 9.A.3, 9.A.50, 9.A.60, and 9.A.63.
GTPase - Dynamin-like Mitochondrial Fusion/Fission Family
The Dynamin-like GTPase Family includes proteins from many multi-component transport systems, some of them involved in organelle fusion and fission. They are found within TC families 1.I.1, 1.N.6, 1.R.1, 8.A.34 and 9.A.63.
Guided Entry of Tail-anchored Protein (GET) Superfamily
In Eukaryotes, tail-anchored proteins use a distinctive pathway for insertion. Animal systems are in TC# 3.A.19 while Fungal systems are in TC#3.A.21.
3.A.19 - The TMS Recognition/Insertion Complex (TRC) Family
3.A.21 - The C-terminal Tail-Anchored Membrane Protein Biogenesis/ Insertion Complex (TAMP-B) Family
Heme-binding YedZ (YedZ) Superfamily
YedZ is a heme-binding protein domain found in many proteins in various families in TCDB. Members of the YedZ family (TC# 9.B.7) often contain only a YedZ domain, but an MFS putative iron transporter (TC# 2.A.1.43.2), a bacterial ferric reductase (TC# 5.A.1.6.4), a human ferric reductase (TC# 5.B.6.1.1), a sulfoxide reductase (TC# 5.B.7.1.1, and a putative sulfite oxidase (TC# 5.B.7.2.1) all contain YedZ domains, usually as a C-terminal domain. 6 TMS YedZ domains arose by triplication of a 2 TMS precursor peptide (T.von Rozycki et al., 2004,The YedZ Family, JMMB, 8, 129-140).
5.B.7 - The YedZ (YedZ) Family
Holin Superfamily I
Reddy, B.L. and M.H. Saier, Jr. (2013). Topological and phylogenetic analyses of bacterial holin families and superfamilies. Biochim. Biophys. Acta. 1828: 2654-2671.
1.E.11 - The φ11 Holin (φ11 Holin) Family
Holin Superfamily II
Reddy, B.L. and M.H. Saier, Jr. (2013). Topological and phylogenetic analyses of bacterial holin families and superfamilies. Biochim. Biophys. Acta. 1828: 2654-2671.
1.E.1 - The P21 Holin S (P21 Holin) Family
1.E.6 - The T7 Holin (T7 Holin) Family
1.E.7 - The HP1 Holin (HP1 Holin) Family
1.E.25 - The Pseudomonas phage F116 Holin (F116 Holin) Family
1.E.50 - The Beta-Proteobacterial Holin (BP-Hol) Family
Holin Superfamily III
Reddy, B.L. and M.H. Saier, Jr. (2013). Topological and phylogenetic analyses of bacterial holin families and superfamilies. Biochim. Biophys. Acta. 1828: 2654-2671.
1.E.2 - The λ Holin S (λ Holin) Family
1.E.3 - The P2 Holin (P2 Holin) Family
1.E.4 - The LydA Holin (LydA Holin) Family
1.E.5 - The PRD1 Phage P35 Holin (P35 Holin) Family
1.E.20 - The Pseudomonas aeruginosa Hol Holin (Hol Holin) Family
1.E.34 - The Putative Actinobacterial Holin-X (Hol-X) Family
1.E.41 - The Deinococcus/Thermus Holin (D/T-Hol) Family
Holin Superfamily IV
Reddy, B.L. and M.H. Saier, Jr. (2013). Topological and phylogenetic analyses of bacterial holin families and superfamilies. Biochim. Biophys. Acta. 1828: 2654-2671.
1.E.10 - The Bacillus subtilis φ29 Holin (φ29 Holin) Family
1.E.16 - The Cph1 Holin (Cph1 Holin) Family
1.E.19 - The Clostridium difficile TcdE Holin (TcdE Holin) Family
1.E.40 - The Mycobacterial 4 TMS Phage Holin (MP4 Holin) Family
Holin Superfamily V
Reddy, B.L. and M.H. Saier, Jr. (2013). Topological and phylogenetic analyses of bacterial holin families and superfamilies. Biochim. Biophys. Acta. 1828: 2654-2671.
1.E.21 - The Listeria Phage A118 Holin (Hol118) Family
1.E.29 - The Holin Hol44 (Hol44) Family
Holin Superfamily VI
Reddy, B.L. and M.H. Saier, Jr. (2013). Topological and phylogenetic analyses of bacterial holin families and superfamilies. Biochim. Biophys. Acta. 1828: 2654-2671.
1.E.12 - The φAdh Holin (φAdh Holin) Family
1.E.26 - The Holin LLH (Holin LLH) Family
Holin Superfamily VII
Reddy, B.L. and M.H. Saier, Jr. (2013). Topological and phylogenetic analyses of bacterial holin families and superfamilies. Biochim. Biophys. Acta. 1828: 2654-2671.
1.E.36 - The Mycobacterial 2 TMS Phage Holin (M2 Hol) Family
Huwentoxin Superfamily
Diao, J., Lin, Y., Tang, J., and Liang, S. (2003). cDNA sequence analysis of seven peptide toxins from the spider Selenocosmia huwena. Toxicon 42: 715-723. The Huwentoxin SF may be distantly related to the Defensin SF.
8.B.3 - The Huwentoxin-1 (Huwentoxin-1) Family
8.B.4 - The Conotoxin T (Conotoxin T) Family
8.B.5 - The Na+/K+/Ca2+ Channel Targeting Tarantula Huwentoxin (THT) Family
8.B.6 - The Ca2+ Channel-targeting Spider Toxin (CST) Family
8.B.12 - The Spider Toxin (STx2) Family
8.B.16 - The Maurocalcine Family
8.B.19 - The Sea Anemone K+ Channel Blocker Toxin, BcsTx3 (BcsTx3) Family
8.B.21 - The Spider Insecticidal Neurotoxin Cyrtautoxin (Cyrautoxin) Family
Influenza A/B Virus M2 Protein
The M2 proteins of Influenza types A and B are homologous in their transmembrane helices and share the active site channel motif: H(X3)W(X3)H.
1.A.19 - The Type A Influenza Virus Matrix-2 Channel (M2-C) Family
1.A.58 - The Type B Influenza Virus Matrix Protein 2 (BM2-C) Family
IT Superfamily
Prakash S, Cooper G, Singhi S, Saier MH. The ion transporter superfamily. Biochim Biophys Acta. 2003 Dec 3;1618(1):79-92.
Chen, J.S., V. Reddy, J.H. Chen, M.A. Shlykov, W.H. Zheng, J. Cho, M.R. Yen, and M.H. Saier, Jr. (2011). Phylogenetic characterization of transport protein superfamilies: superiority of SuperfamilyTree programs over those based on multiple alignments. J. Mol. Microbiol. Biotechnol. 21: 83-96.
2.A.8 - The Gluconate:H+ Symporter (GntP) Family
2.A.11 - The Citrate-Mg2+:H+ (CitM) Citrate-Ca2+:H+ (CitH) Symporter (CitMHS) Family
2.A.13 - The C4-Dicarboxylate Uptake (Dcu) Family
2.A.14 - The Lactate Permease (LctP) Family
2.A.34 - The NhaB Na+:H+ Antiporter (NhaB) Family
2.A.35 - The NhaC Na+:H+ Antiporter (NhaC) Family
2.A.45 - The Arsenite-Antimonite (ArsB) Efflux Family
2.A.47 - The Divalent Anion:Na+ Symporter (DASS) Family
2.A.56 - The Tripartite ATP-independent Periplasmic Transporter (TRAP-T) Family
2.A.61 - The C4-dicarboxylate Uptake C (DcuC) Family
2.A.62 - The NhaD Na+:H+ Antiporter (NhaD) Family
2.A.68 - The p-Aminobenzoyl-glutamate Transporter (AbgT) Family
2.A.94 - The Phosphate Permease (Pho1) Family
2.A.101 - The Malonate Uptake (MatC) Family (Formerly UIT1)
2.A.111 - The Na+/H+ Antiporter-E (NhaE) Family
2.A.118 - The Basic Amino Acid Antiporter (ArcD) Family
Leucine-rich Repeat-containing Domain
The Leucine-rich Repeat-containing Domain Family includes members that can be found in the following families: 1.A.25, 1.A.87, 8.A.43, 9.A.5 and 9.A.14.
1.A.25 - The Gap Junction-forming Innexin (Innexin) Family
1.A.87 - The Mechanosensitive Calcium Channel (MCA) Family
8.A.43 - The NEAT-domain containing methaemoglobin heme sequestration (N-MHS) Family
9.A.5 - The Putative Arginine Transporter (ArgW) Family
9.A.14 - The G-protein-coupled receptor (GPCR) Family